MNXR204036: reaction in the MetaNetX namespace

Reaction: PMF (MNXM01) [side 1] + 5-hydroxy-L-tryptophan (MNXM730546) [side 1] = PMF (MNXM01) [side 2] + 5-hydroxy-L-tryptophan (MNXM730546) [side 2]
Mass and charge balanced. Transport between compartments.
Compounds:
- PMF (MNXM01; mnx:PMF), H, charge 1, SMILES [H+]
- 5-hydroxy-L-tryptophan (MNXM730546; chebi:58266), C11H12N2O3, charge 0, SMILES [NH3+][C@@H](CC1=CNC2=C1C=C(O)C=C2)C(=O)[O-]

The same reaction in each source database:
- VMH 5HTRPt2: h [extracellular] + 5-hydroxy-L-tryptophan [extracellular] => h [cytosol] + 5-hydroxy-L-tryptophan [cytosol]
- VMH 5HTRPt2pp: h [periplasm] + 5-hydroxy-L-tryptophan [periplasm] => h [cytosol] + 5-hydroxy-L-tryptophan [cytosol]
